# 11-Carbonyl-2beta,20beta-dihydroxycucurbitadienol <=> Cucurbitacin I
KEGG reaction R12836

[Equation]
11-Carbonyl-2beta,20beta-dihydroxycucurbitadienol <=> Cucurbitacin I

[Compounds]
Cucurbitacin I (C08800, C30H42O7)
11-Carbonyl-2beta,20beta-dihydroxycucurbitadienol (C22437, C30H48O4)

[Pathways]
Biosynthesis of various alkaloids (map00996)
Biosynthesis of secondary metabolites (map01110)

[Comment]
unclear reaction
